A drug group

Class:
  Antineoplastic
  DG01682  Anthracycline antineoplastic
  DG01529  Topoisomerase inhibitor
  DG01527  Topoisomerase II inhibitor

This drug group is Idarubicin.
KEGG drug group DG00700

Members:
  D08062  Idarubicin (INN)
  D01747  Idarubicin hydrochloride (JP19/USP)  <JP/US>

Comment:
  ATC code: L01DB06
